Curated chemical-gene interactions, Comparative Toxicogenomics Database
Organism: Rattus norvegicus

The compound results in increased expression of mRNA:
- Cyp1a1 (PMID 10190573)

The compound results in increased expression of protein:
- Cyp1a1 (PMID 10190573)

Compound: acenaphthylene (MeSH C042553)
